Loss of the Fragile X Mental Retardation Protein Decouples Metabotropic Glutamate Receptor Dependent Priming of Long-Term Potentiation From Protein Synthesis
Loss of the Fragile X Mental Retardation Protein Decouples Metabotropic Glutamate Receptor Dependent Priming of Long-Term Potentiation From Protein Synthesis. Benjamin D. Auerbach, et al. J Neurophysiol. 2010 Aug;104(2):1047-1051. PMC2934918, F4

Model. The finding that LTP priming by mGluR activation occurs in the Fmr1 KO without a need for acute protein synthesis suggests a bifurcation in the signaling pathway. The priming step (1) occurs in response to mGluR activation via a mechanism involving posttranslational modification of synaptic proteins (possibly the AMPA receptor itself). In WT animals, priming is not possible without (2) concurrent mGluR activation of mRNA translation and synthesis of protein(s) that gate plasticity. In the absence of the translational repressor FMPP, the gating proteins are constitutively overexpressed, rendering priming no longer sensitive to protein synthesis inhibitors. The identity of the hypothetical gating proteins remains to be determined. AMPA, α-amino-3-hydroxy-5-methyl-4-isoxazolepropionic acid.

Text mining of the figure suggests these Homo sapiens genes: GRIN2B, GRIN3B, GRIN1, GRIN3A, FMR1, GRM5, GRIN2A, GRIN2C, GRIN2D
